Pathway figure: Mutations and signaling pathways in vascular anomalies
Paper: The molecular pathophysiology of vascular anomalies: Genomic research. Jong Seong Kim, et al. Arch Plast Surg. 2020 May;47(3):203-208. PMC7264916, F1
Text mining of the figure suggests these Homo sapiens genes: EPHB4, PDCD10, RASA1, MAP2K1, PDGFRB, PIK3CA, MTOR, ENG, SMAD5, SMAD1, BMP10, PTEN

Caption: Mutations in vascular abnormalities affect genes involved in tyrosine kinase signaling via the RAS or PIK3CA pathways. This figure is a schematic diagram of key genetic mutations related to signal transduction and vascular malformations in endothelial cells. Proteins mutated in other vascular disorders are indicated. Mutations in GNAQ/GNA11/GNA14, RASA1, and KRIT lead to constitutive activation of RAS/RAF/MEK/ERK signaling. Mutations in TIE2/TEK lead to permanent activation of the PIK3CA/AKT/mTOR pathway. AVM, arteriovenous malformation; BAVM, brain arteriovenous malformation; BRBNS, blue rubber bleb nevus syndrome; BRRS, Bannayan-Riley-Ruvalcaba syndrome; CCM, cerebral cavernous malformation; CH, congenital hemangioma; CLAPOS, CLAPO syndrome; CLM, cystic lymphatic malformation; CLOVESS, CLOVES syndrome; CM, capillary malformation; CommonVM, common venous malformation; CMAVM, capillary malformation–arteriovenous malformation 1,2; CMOM, capillary malformation of macrocephaly; CVM, cutaneomucosal venous malformation; CH DCM, diffuse capillary malformation; EAVM, extracranial arteriovenous malformation; FIL, facial infiltrating lipomatosis; FAVA, fibroadipose vascular anomaly; VMCM, Familial venous malformation cutaneous and mucosal; HHT, hereditary hemorrhagic telangiectasia; IM, infantile myofibroma; JPHT, juvenile polyposis hemorrhagic telangiectasia; KHE, kaposiform hemangioendothelioma; KTS, Klippel-Trenaunay syndrome; LCMCNPLOG, limb capillary malformation with congenital nonprogressive limb overgrowth; MD, Milroy’s disease; MCM, megalencephaly capillary malformation; NSCM, non-syndromic capillary malformation; PL, primary lymphedema; PS, Proteus syndrome; PTHS, PTEN hamartoma syndrome; PG, pyogenic granuloma; PWS, Parkes Weber syndrome; PWSWM, port wine stain with macrocheilia; SVAM, spinal arteriovenous malformation; SWS, Surge-Weber syndrome; TA, tufted angioma; VM, venous malformation; VVM, verrucous venous malformation.
